Curated chemical-gene interactions, Comparative Toxicogenomics Database
Organism: Ovis aries

The compound results in decreased activity of protein:
- PTGS1 (PMID 12163478)

Compound: SC 560 (MeSH C115461)
